KEI1 (SGD:S000002775)
GO-CAM causal activity model. Organism: Saccharomyces cerevisiae S288C.

Annotated activities:
- KEI1 has inositol phosphoceramide synthase regulator activity [mutant phenotype: PMID 19726565]
- KEI1 acts in inositol phosphoceramide metabolic process [mutant phenotype: PMID 19726565]
Other statements:
- KEI1 (located in Golgi apparatus) [high throughput direct assay: PMID 14690591]
- KEI1 (located in Golgi membrane) [direct assay: PMID 19726565]
- KEI1 (located in cytoplasm) [high throughput direct assay: PMID 14562095]
- KEI1 (part of inositol phosphoceramide synthase complex) [physical interaction: PMID 19726565]